L-homocysteine thiolactone + H2O = L-homocysteine + H(+)
Rhea reaction RHEA:83867

Participants:
- L-homocysteine thiolactone [L-homocysteine thiolactone(1+)]: CHEBI:233452; formula C4H8NOS, charge 1; SMILES [NH3+][C@H]1CCSC1=O
- H2O [water]: CHEBI:15377; formula H2O, charge 0; SMILES O
- L-homocysteine [L-homocysteine zwitterion]: CHEBI:58199; formula C4H9NO2S, charge 0; SMILES [NH3+][C@@H](CCS)C(=O)[O-]
- H(+) [hydron]: CHEBI:15378; formula H, charge 1; SMILES [H+]
Reaction SMILES (left to right): [NH3+][C@H]1CCSC1=O.[H]O[H]>>[NH3+][C@@H](CCS)C(=O)[O-].[H+]
Status: approved, chemically balanced.
Cross-references: MetaCyc RXN-21218

Enzymes curated in Swiss-Prot (2 proteins, 2 organisms):
- Homo sapiens (Human): BPHL, Serine hydrolase BPHL (Q86WA6; physiological direction left-to-right; experimental; PMID:25333274)
- Mus musculus (Mouse): Bphl, Serine hydrolase BPHL (Q8R164; physiological direction left-to-right; by similarity)

Literature: PMID:25333274
